SynGO synapse annotation of Rpl17
GO-CAM causal activity model. Organism: Mus musculus.
Rationale: Suppl. Table S1 row 3373. Experimental description: "In-depth protein profiling of the postsynaptic density from mouse hippocampus using data-independent acquisition proteomics."

Annotated activities:
1. activity of Rpl17 [PMID 25211037]
   occurs in: synapse (part of hippocampal formation) [PMID 25211037]

Gene products: Rpl17